MNXR116745: RXN-11158.c

Reaction: menaquinol-9 + Acceptor = menaquinone-9 + a reduced two electron carrier
Not balanced or not checked.
Compounds:
- menaquinol-9 (MNXM12234; chebi:84541), C56H82O2, charge 0, SMILES CC(C)=CCC/C(C)=C/CC/C(C)=C/CC/C(C)=C/CC/C(C)=C/CC/C(C)=C/CC/C(C)=C/CC/C(C)=C/CC/C(C)=C/CC1=C(C)C(O)=C2C=CC=CC2=C1O
- Acceptor (MNXM8975; keggC:C00028)
- menaquinone-9 (MNXM1368730; chebi:44147), C56H80O2, charge 0, SMILES CC(C)=CCC/C(C)=C/CC/C(C)=C/CC/C(C)=C/CC/C(C)=C/CC/C(C)=C/CC/C(C)=C/CC/C(C)=C/CC/C(C)=C/CC1=C(C)C(=O)C2=C(C=CC=C2)C1=O
- a reduced two electron carrier (MNXM36; metacycM:Donor-H2), H4*, charge 0, SMILES [H][*]([H])([H])[H]

The same reaction in each source database:
- MetaCyc RXN-11158: menaquinol-9 + an oxidized electron carrier => menaquinone-9 + a reduced two electron carrier
- ModelSEED rxn21444 (RXN-11158.c): Acceptor + MKH2-9 = MK-9 + Donor-H2
